CAB1 (SGD:S000002939)
Organism: Saccharomyces cerevisiae S288C
Type: Gene Ontology causal activity model

Annotated activities:
- CAB1 acts in ergosterol metabolic process [mutant phenotype: PMID 31409644]
- CAB1 acts in coenzyme A biosynthetic process [genetic interaction: PMID 19266201]
- CAB1 has pantothenate kinase activity [mutant phenotype: PMID 19266201]
Other statements:
- CAB1 (located in cytoplasm) [high throughput direct assay: PMID 14690591]
- CAB1 (located in nucleus) [high throughput direct assay: PMID 14690591]